dTDP-4-dehydro-6-deoxy-alpha-D-glucose(2-) (Homo sapiens): relations recorded in HumanCyc
The pairs below are inferred automatically from reactions and complexes. Any citations are for those, not for the pair itself.

dTDP-4-dehydro-6-deoxy-alpha-D-glucose(2-) is produced from dTDP-alpha-D-glucose(2-) [PMID 12477932].